Published model iJS747: Ubiquinone and other terpenoid-quinone biosynthesis
Organism: Geobacter sulfurreducens PCA
1 reaction.
The model file names no subsystems; reactions are grouped by the subsystem or pathway that their identifiers have in BiGG, VMH, KEGG or MetaCyc, so a group may be only a fragment of its pathway.

1. Isochorismate Synthase
   chor -> ichor  (cytoplasm)